Regulon: FucR regulon
Organism: Bifidobacterium longum subsp. infantis ATCC 15697
Source: RegPrecise 3
Regulator type: Transcription factor
Size: 5 genes in 2 operons
Method: comparative genomics reconstruction; positions are relative to the first gene's start codon
Biological process: Fucose utilization
Effector: Fucose
Regulator family: LacI
Regulator locus tag: Blon_2310
Regulog: FucR - Bifidobacteriaceae

Regulated operons:
- fucD-fucO-fucP-fucL. Site: AAAAATTTTCGTAATCGGGT at -87 (score 5.3). Genes: fucD (Blon_2309): L-fuconate dehydratase (EC 4.2.1.68); fucO (Blon_2308): Potentail L-fucose dehydrogenase; fucP (Blon_2307): Potential L-fucose permease; fucL (Blon_2306): Potential L-fucono-1,5-lactonase.
- fucR. Site: ACCCGATTACGAAAATTTTT at -112 (score 5.3). Genes: fucR (Blon_2310): Transcriptional regulator of L-fucose utilization, LacI family.
